Fatty acid biosynthesis in Caenorhabditis elegans

Class: Lipid metabolism

Member: Probable very-long-chain enoyl-CoA reductase art-1, gene art-1, UniProt Q9N5Y2, EC 1.3.1.93
  a very-long-chain 2,3-saturated fatty acyl-CoA + NADP(+) = a very-long-chain (2E)-enoyl-CoA + NADPH + H(+) [RHEA:14473]
  Location: Endoplasmic reticulum membrane; Multi-pass membrane protein
  Evidence for the pathway: by similarity
Member: 2-oxoisovalerate dehydrogenase subunit alpha, mitochondrial, gene bckd-1A, UniProt O45924, EC 1.2.4.4
  N(6)-[(R)-lipoyl]-L-lysyl-[protein] + 3-methyl-2-oxobutanoate + H(+) = N(6)-[(R)-S(8)-2-methylpropanoyldihydrolipoyl]-L-lysyl-[protein] + CO2 [RHEA:13457] PMID:15340492
  Cofactors: thiamine diphosphate
  Location: Mitochondrion matrix
  Function: The branched-chain alpha-keto dehydrogenase complex catalyzes the overall conversion of alpha-keto acids to acyl-CoA and CO(2). It contains multiple copies of three enzymatic components: branched-chain alpha-keto acid decarboxylase (E1), lipoamide acyltransferase (E2) and lipoamide dehydrogenase (E3) (By similarity). Required for the production of the monomethyl branched-chain fatty acids (mmBCFAs) isopentadecanoate (C15iso) and isoheptadecanoate (C17iso) (PubMed:15340492).
  Evidence for the pathway: experimental (PMID:15340492)
Member: Long chain fatty acid elongase 1, gene elo-1, UniProt G5EEE5, EC 2.3.1.-
  (6Z,9Z,12Z)-octadecatrienoyl-CoA + malonyl-CoA + H(+) => 3-oxo-(8Z,11Z,14Z)-eicosatrienoyl-CoA + CO2 + CoA [RHEA:35379] PMID:10829069, PMID:11972048
  (6Z,9Z,12Z,15Z)-octadecatetraenoyl-CoA + malonyl-CoA + H(+) => 3-oxo-(8Z,11Z,14Z,17Z)-eicosatetraenoyl-CoA + CO2 + CoA [RHEA:35391] PMID:10829069, PMID:11972048
  (9Z)-hexadecenoyl-CoA + malonyl-CoA + H(+) => 3-oxo-(11Z)-octadecenoyl-CoA + CO2 + CoA [RHEA:39675] PMID:10829069
  Location: Membrane; Multi-pass membrane protein
  Function: Catalyzes the first and rate-limiting reaction of the four reactions that constitute the long-chain fatty acids elongation cycle. Uses malonyl-CoA to add 2 carbons per cycle to the chain of long-chain fatty acids. Condensing enzyme that catalyzes the elongation of monounsaturated (MUFA) and polyunsaturated (PUFA) fatty acids that are involved in multiple biological processes as precursors of membrane lipids and lipid mediators.
  Evidence for the pathway: experimental (PMID:10829069, PMID:11972048)
Member: Long chain fatty acid elongase 2, gene elo-2, UniProt Q9XVQ9, EC 2.3.1.-
  hexadecanoyl-CoA + malonyl-CoA + H(+) => 3-oxooctadecanoyl-CoA + CO2 + CoA [RHEA:35315] PMID:12586704
  Location: Membrane; Multi-pass membrane protein
  Function: Catalyzes the first and rate-limiting reaction of the four reactions that constitute the long-chain fatty acids elongation cycle. Uses malonyl-CoA to add 2 carbons per cycle to the chain of long-chain fatty acids. Condensing enzyme responsible for the elongation of palmitate (hexadecanoate, 16:0), also involved in polyunsaturated fatty acid (PUFA) biosynthesis.
  Evidence for the pathway: experimental (PMID:12586704)
Member: Putative fatty acid elongase 3, gene elo-3, UniProt P49191, EC 2.3.1.199
  a very-long-chain acyl-CoA + malonyl-CoA + H(+) = a very-long-chain 3-oxoacyl-CoA + CO2 + CoA [RHEA:32727]
  Location: Membrane; Multi-pass membrane protein
Member: Putative fatty acid elongase 4, gene elo-4, UniProt Q03574, EC 2.3.1.199
  a very-long-chain acyl-CoA + malonyl-CoA + H(+) = a very-long-chain 3-oxoacyl-CoA + CO2 + CoA [RHEA:32727]
  Location: Membrane; Multi-pass membrane protein
  Function: Could be implicated in synthesis of very long chain fatty acids.
Member: Long chain fatty acid elongase 5, gene elo-5, UniProt Q20300, EC 2.3.1.-
  11-methyldodecanoyl-CoA + malonyl-CoA + H(+) => 3-oxoisopentadecanoyl-CoA + CO2 + CoA [RHEA:35291] PMID:15340492
  isopentadecanoyl-CoA + malonyl-CoA + H(+) => 3-oxoisoheptadecanoyl-CoA + CO2 + CoA [RHEA:35335] PMID:15340492
  Location: Membrane; Multi-pass membrane protein
  Evidence for the pathway: experimental (PMID:15340492)
Member: Long chain fatty acid elongase 6, gene elo-6, UniProt Q20303, EC 2.3.1.-
  isopentadecanoyl-CoA + malonyl-CoA + H(+) => 3-oxoisoheptadecanoyl-CoA + CO2 + CoA [RHEA:35335] PMID:15340492
  Location: Membrane; Multi-pass membrane protein
  Function: Catalyzes the first and rate-limiting reaction of the four reactions that constitute the long-chain fatty acids elongation cycle. Uses malonyl-CoA to add 2 carbons per cycle to the chain of long-chain fatty acids. Condensing enzyme required for the formation of isoheptadecanoate (C17iso), which plays critical roles in animal development and growth.
  Evidence for the pathway: experimental (PMID:15340492)
Member: Very-long-chain (3R)-3-hydroxyacyl-CoA dehydratase hpo-8, gene hpo-8, UniProt O17040, EC 4.2.1.134
  a very-long-chain (3R)-3-hydroxyacyl-CoA = a very-long-chain (2E)-enoyl-CoA + H2O [RHEA:45812]
  Location: Membrane; Multi-pass membrane protein
  Function: Catalyzes the third of the four reactions of the long-chain fatty acids elongation cycle. This endoplasmic reticulum-bound enzymatic process, allows the addition of two carbons to the chain of long- and very long-chain fatty acids/VLCFAs per cycle. This enzyme catalyzes the dehydration of the 3-hydroxyacyl-CoA intermediate into trans-2,3-enoyl-CoA, within each cycle of fatty acid elongation. Thereby, it participates in the production of VLCFAs of different chain lengths that are involved in multiple biological processes as precursors of membrane lipids and lipid mediators.
  Evidence for the pathway: by similarity
Member: Very-long-chain 3-oxooacyl-coA reductase let-767, gene let-767, UniProt Q09517, EC 1.1.1.330, 1.1.1.-
  a very-long-chain 3-oxoacyl-CoA + NADPH + H(+) => a very-long-chain (3R)-3-hydroxyacyl-CoA + NADP(+) [RHEA:48680] PMID:18390550, PMID:21926990
  (omega-1)-methyl-3-oxo-fatty acyl-CoA + NADPH + H(+) => (omega-1)-methyl-(3R)-hydroxy-fatty acyl-CoA + NADP(+) [RHEA:69216] PMID:18390550
  a 17-oxo steroid + NADPH + H(+) => a 17beta-hydroxy steroid + NADP(+) [RHEA:69284] PMID:17951538
  Function: Required for branched-chain fatty acid synthesis (such as (omega-1)-methyl-fatty acids) (PubMed:18390550). Catalyzes the reduction of the 3-keto-fatty acyl-CoA intermediate that is formed in each cycle of fatty acid elongation (PubMed:18390550). Very long-chain fatty acids (VLCFAs) serve as precursors for ceramide and sphingolipids (PubMed:12905072, PubMed:18390550, PubMed:21926990). Involved in hormone production as it metabolizes 4-androstendione (androst-4-ene-3,17-dione) into testosterone and estrone into estradiol (17beta-estradiol) in vitro, but the physiological steroid substrate is unknown (PubMed:17951538).
  Evidence for the pathway: experimental (PMID:18390550, PMID:21926990)
